# DDN-MAGI2-SH3KBP1 complex

Organism: Homo sapiens
Source: CORUM
Cell line: COS-7 cells
Purification: coimmunoprecipitation
Reference: PMID 16751601

Subunits (3):
- DDN (dendrin): Dendrin
- MAGI2 (membrane associated guanylate kinase, WW and PDZ domain containing 2): Membrane-associated guanylate kinase, WW and PDZ domain-containing protein 2
- SH3KBP1 (SH3 domain containing kinase binding protein 1): SH3 domain-containing kinase-binding protein 1

Functions: dendritic spine
